Automatic matches of the figure's words to Homo sapiens gene names (unchecked): ELF2, ELF5, EIF5, LBH

Caption: Recycling and regulation of eIF2 by eIF2B. (A) Pathway of eIF2 nucleotide cycle and its regulation by eIF2α phosphorylation, adapted from . GDI function of eIF5, GDF and GEF activities of eIF2B, and GAP function of eIF5 (5) are described in the text. Phosphorylation of eIF2α on Ser51 by GCN2 is represented by the blue circle; GDP, red circle; and GTP, green circle. (B) Schematics of eIF2B subunits and domain organization (left) and structure of the eIF2Bε GEF domain (right, pdb 1PAQ) (). Homologous domains are shown in identical color shades. PLD and LβH indicate the pyrophosphorylase-like and the left-handed β-helical domains, respectively (). αRF indicates the α-helical domain followed by a Rossmann-like fold shared by the α-, β-, and δ-subunits. Structural models were drawn using Chimera software (UCSF).
Paper: Mechanism and Regulation of Protein Synthesis in Saccharomyces cerevisiae. Thomas E. Dever, et al. Genetics. 2016 May;203(1):65-107. PMC4858804, F7
Pathway figure: Recycling and regulation of eIF2 by eIF2B
